(Man)2(Ser/Thr)1 (cpd21703) in ModelSEED biochemistry

KEGG G10737

Formed in:
- GDP-mannose + (Man)1(Ser/Thr)1 <=> GDP + (Man)2(Ser/Thr)1 (rxn39941)
Consumed in:
- GDP-mannose + (Man)2(Ser/Thr)1 <=> GDP + (Man)3(Ser/Thr)1 (rxn39942)